A compound

Properties
Formula: C6H6N4
Exact mass: 134.0592
Mol weight: 134.14

Reactions
Tetrahydropteridine + NAD+ <=> this compound + NADH + H+ (R07354, EC 1.5.1.34)
Tetrahydropteridine + NADP+ <=> this compound + NADPH + H+ (R07355, EC 1.5.1.34)

Name of this compound: Dihydropteridine
KEGG compound C05649
Also called: 6,7-Dihydropteridine

Comment
Generic compound in reaction hierarchy

Cross-references
PubChem: 7960
ChEBI: 30156
NIKKAJI: J2.756.650B
